# Gnpat, glyceronephosphate O-acyltransferase (Rattus norvegicus)

Lipid-related gene in the LIPID MAPS Proteome Database (LMP012814). Gene ID 84470. UniProt Q9ES71.

Alternate names: dihydroxyacetone phosphate acyltransferase; DAP-AT; DHAP-AT; glycerone-phosphate O-acyltransferase; acyl-CoA:dihydroxyacetonephosphateacyltransferase; acyl-CoA:dihydroxyacetonephosphate acyltransferase;
Map Location: 19q12
EC Number: 2.3.1.42
Summary: catalyzes the transesterification of dihydroxyacetone phosphate (DHAP) to form acyl-DHAP by utilizing long-chain acyl coenzyme As (CoAs) as acyl donors involved in plasmalogen biosynthesis [RGD, Feb 2006]
Catalytic Activity: Acyl-CoA + glycerone phosphate = CoA + acylglycerone phosphate.
Pathway: Membrane lipid metabolism; glycerophospholipid metabolism.
Similarity: Belongs to the GPAT/DAPAT family
Subcellular Location: Peroxisome membrane ; Peripheral membrane protein ; Matrix side . Note=Exclusively localized to the lumenal side of the peroxisomal membrane
Subunit: May be part of a heterotrimeric complex composed of DAP- AT, ADAP-S and a modified form of DAP-AT
KEGG pathways: Glycerophospholipid metabolism; Peroxisome
Reactome pathways: Glycerophospholipid biosynthesis; Metabolism; Metabolism of lipids and lipoproteins; Peroxisomal lipid metabolism; Phospholipid metabolism; Plasmalogen biosynthesis; Synthesis of PA
GO function: glycerone-phosphate O-acyltransferase activity (TAS); palmitoyl-CoA hydrolase activity (IEA)
GO process: cerebellum morphogenesis (IEA); ether lipid biosynthetic process (IEA); glycerophospholipid metabolic process (IEA); membrane organization (IEA); paranodal junction assembly (IEA); response to drug (IEP); response to fatty acid (IEP); response to nutrient (IEP); response to starvation (IEP); synapse assembly (IEA)
GO component: mitochondrion (IDA); peroxisomal membrane (IDA); peroxisome (IDA)
Domains: Dihydroxyacetone phosphate acyltransferase; Glycerol-3-phosphate O-acyltransferase/Dihydroxyacetone phosphate acyltransferase; Phospholipid/glycerol acyltransferase